Fur regulon
Bacteroides stercoris ATCC 43183, RegPrecise 3

Biological process: Iron homeostasis
Effector: Iron ion, (Fe2+)
Regulator family: FUR
Regulator locus tag: BACSTE_01521
Regulog: Fur - Bacteroidaceae
Regulator type: Transcription factor
Regulation mode: repressor
Size: 2 genes in 1 operons
Method: comparative genomics reconstruction; positions are relative to the first gene's start codon

Regulated operons:
Operon feoB-BF1354
  Site: ATTTAAAAACATTCTAAAT at -80 (score 6.6)
  feoB (BACSTE_00321): Ferrous iron transport protein B
  BF1354 (BACSTE_00320): hypothetical protein
